Possible Homo sapiens genes, matched automatically to the figure's text: PTGER2, PTGS2, PUM3, PPARA, PPARD, PPARG, EPHX2, LTC4S

Caption: Three key pathways exacerbate NASH when n-6 PUFA is combined with a choline-deficient diet. First, the 15d-PGJ2/PPAR-γ pathway: Reduced 15d-PGJ2 decreases PPAR-γ activation, weakening anti-inflammatory effects and lipid metabolism, thereby promoting inflammation. Second, the CYP2J3/EETs pathway: Lower CYP2J3 expression decreases anti-inflammatory EETs, while increased sEH converts EETs into pro-inflammatory DHETs, further driving inflammation. Elevated DHETs also stimulate sEH activity in a feedback loop, enhancing the conversion of EETs to DHETs and worsening inflammation. Third, the LO pathway: Increased LTC4 and LTC4S (via the 5-LO pathway) and 15-HETE (via the 15-LO pathway) contribute to inflammation. Together, these pathways amplify NF-κB expression, shift cytokine balance toward a pro-inflammatory state, and promote M1 macrophage polarization over M2, leading to oxidative stress, lipid peroxidation, and hepatocyte damage
Paper: High intake of n-6 polyunsaturated fatty acid exacerbates non-alcoholic steatohepatitis by the involvement of multiple metabolic pathways. Meng-Ting Jian-Tong, et al. Front Nutr. 2025;12(NA). PMC12229839, F10
Pathway figure: Three key pathways exacerbate NASH when n-6 PUFA is combined with a choline-deficient diet
